pyruvate fermentation to acetate and alanine

Source: MetaCyc pathway diagram

Identifier: PWY-5096

Processes:
1. acetate + ATP + coenzyme A => phosphate + acetyl-CoA + ADP
   catalysed by: acetate-CoA ligase (ADP-forming) (AcdA, AcdB)
2. 2 a reduced ferredoxin [iron-sulfur] cluster + acetyl-CoA + CO2 + H+ <=> 2 an oxidized ferredoxin [iron-sulfur] cluster + coenzyme A + pyruvate
   catalysed by: pyruvate synthase (PorD, PorC, PorB, PorA); pyruvate synthase (PorC, PorA, PorD, PorB); OFOR (2-oxoacid:ferredoxin oxidoreductase α subunit, 2-oxoacid:ferredoxin oxidoreductase β subunit); PfoA (needs or is activated by thiamine diphosphate) (inhibited by coenzyme A); pyruvate:ferredoxin oxidoreductase (α subunit, β subunit) (needs or is activated by a [4Fe-4S] iron-sulfur cluster, thiamine diphosphate) (inhibited by coenzyme A); PfoA (needs or is activated by a [4Fe-4S] iron-sulfur cluster, thiamine diphosphate) (inhibited by acetyl-CoA); pyruvate synthase; Cre11.g473950.t1.1; pyruvate-ferredoxin oxidoreductase; pyruvate:ferredoxin oxidoreductase (PorA, PorC, PorB, PorD) (needs or is activated by a [4Fe-4S] iron-sulfur cluster, thiamine diphosphate, a [2Fe-2S] iron-sulfur cluster) (inhibited by nitrite); pyruvate decarboxylase / pyruvate ferredoxin oxidoreductase (PorA, PorD, PorG, PorB); pyruvate:ferredoxin oxidoreductase; pyruvate:ferredoxin oxidoreductase (PorB, PorA, PorE, PorD, PorG)
3. glu + pyruvate <=> ala + 2-oxoglutarate
   catalysed by: alanine transaminase; ALT2; ALT1; Aat; tryptophan aminotransferase [cytoplasm]; alanine aminotransferase; alanine aminotransferase (needs or is activated by PLP) (inhibited by carboxymethoxylamine, hydroxylamine, p-hydroxymercuribenzoate, Hg2+); AlaA; AlaC; AlaB
